Signaling by NTRK1 (TRKA)

Organism: Homo sapiens
Source: Reactome R-HSA-187037

Trk receptors signal from the plasma membrane and from intracellular membranes, particularly from early endosomes. Signalling from the plasma membrane is fast but transient; signalling from endosomes is slower but long lasting. Signalling from the plasma membrane is annotated here. TRK signalling leads to proliferation in some cell types and neuronal differentiation in others. Proliferation is the likely outcome of short term signalling, as observed following stimulation of EGFR (EGF receptor). Long term signalling via TRK receptors, instead, was clearly shown to be required for neuronal differentiation in response to neurotrophins.
Evidence (PubMed): 12676795, 10579918, 11520933, 10851172

Parent pathway: Signaling by NTRKs
Sub-pathways:
- Signalling to STAT3
- PI3K/AKT activation
- Signalling to ERK5
- Nuclear Events (kinase and transcription factor activation)
- Retrograde neurotrophin signalling
- Signalling to ERKs
- PLC-gamma1 signalling
- Activation of TRKA receptors

Genes (sub-pathways included) (115): ADCYAP1, ADCYAP1R1, ADORA2A, AP2A1, AP2A2, AP2B1, AP2M1, AP2S1, ARC, ASCL1, ATF1, ATF2, BRAF, CDK5, CDK5R1, CDK5R2, CHD4, CLTA, CLTC, CREB1, CRK, CRKL, DNAL4, DNM1, DNM2, DNM3, DUSP3, DUSP4, DUSP6, DUSP7, EGR1, EGR2, EGR3, EGR4, ELK1, EP300, F3, FOS, FOSB, FOSL1, FRS2, GRB2, HRAS, ID1, ID2, ID3, ID4, IRS1, IRS2, JUNB, JUND, KIDINS220, KRAS, LYL1, MAP2K1, MAP2K2, MAP2K5, MAPK1, MAPK11, MAPK12, MAPK13, MAPK14, MAPK3, MAPK7, MAPKAPK2, MAPKAPK3, MEF2A, MEF2C, MEF2D, NAB1, NAB2, NGF, NRAS, NTRK1, NTRK2, PIK3CA, PIK3CB, PIK3R1, PIK3R2, PLCG1, PPP2CA, PPP2CB, PPP2R1A, PPP2R1B, PPP2R5D, RALA, RALB, RALGDS, RAP1A, RAPGEF1, REST, RHOA, RIT1, RIT2, RPS6KA1, RPS6KA2, RPS6KA3, RPS6KA5, RRAD, SGK1, SH3GL2, SH3GL3, SHC1, SHC2, SHC3, SOS1, SRC, SRF, STAT3, TCF12, TPH1, TRIB1, VGF, VRK3, YWHAB